Curated chemical-gene interactions, Comparative Toxicogenomics Database
Organism: Pleuronichthys verticalis

The compound results in increased expression of mRNA:
- CYP1A, SHBG, VTG1, VTG2, ZP3 (PMID 24086568)

The compound affects the expression of mRNA:
- ESR2A, ESR2B (PMID 24086568)

The compound results in decreased expression of mRNA:
- GSTA (PMID 24086568)

Compound: Water Pollutants (MeSH D014873)
